Organism: Homo sapiens

Causal relations, from stimulus to outcome:
NPM1 (Nucleophosmin) up-regulates the activity of CDKN2A by binding.
  Evidence (PMID 16199867; Mus musculus): The Arf-NPM interaction seems to be critical in regulating the stability of both proteins. Arf, in fact, induces polyubiquitination and degradation of NPM and inhibits its effects on ribogenesis (18). NPM, instead, protects Arf from degradation and, surprisingly, antagonizes its ability to inhibit cell division

NPM1 up-regulates the quantity of FBXW7 by binding.
  Evidence (PMID 18625840; Mus musculus, MEF cell): We report here that NPM regulates turnover of the c-Myc oncoprotein by acting on the F-box protein Fbw7 , a component of the E3 ligase complex involved in the ubiquitination and proteasome degradation of c-Myc. NPM was required for nucleolar localization and stabili- zation of Fbw7

CDKN2A (Tumor suppressor ARF) down-regulates the activity of MDM2 by relocalization.
  Evidence (PMID 23416275; Homo sapiens): We propose that p14(arf) increases the binding of p53-mdm2 complexes to chromatin, thereby limiting the access of protein deacetylases to p53.

FBXW7 (F-box/WD repeat-containing protein 7) destabilizes MYC [nuclear factor] by ubiquitination; target modified by phosphorylation:Ser62.
  Evidence (PMID 15103331; Homo sapiens, HEK-293 cell): We now show that the F-box protein Fbw7 interacts with and thereby destabilizes c-Myc in a manner dependent on phosphorylation of MB1

MDM2 (E3 ubiquitin-protein ligase Mdm2) destabilizes TP53 [nuclear factor] by ubiquitination.
  Evidence (PMID 22337874; Homo sapiens): The E3 ubiquitin ligase, MDM2, uses a dual-site mechanism to ubiquitinate and degrade the tumor suppressor protein p53, involving interactions with the N-terminal hydrophobic pocket and the acidic domain of MDM2.
  Evidence (PMID 23150757; Homo sapiens): Dual Roles of MDM2 in the Regulation of p53: Ubiquitination Dependent and Ubiquitination Independent Mechanisms of MDM2 Repression of p53 Activity
  Evidence (PMID 10935507; Homo sapiens): Many posttranslational modifications of p53, such as phosphorylation, dephosphorylation, acetylation and ribosylation, have been shown to occur following cellular stress. Some of these modifications may activate the p53 protein, interfere with MDM2 binding and/or dictate cellular localization of p53.

MYC (Myc proto-oncogene protein) [nuclear factor] represses the expression of CDKN2A by transcriptional regulation.
  Evidence (PMID 12835716; Homo sapiens): C-myc also directly represses transcription of cdk kinase inhibitors including p27kip1, p21cip1, p15ink4b and p16ink4a

MYC [nuclear factor] up-regulates Proliferation (phenotype) (indirect).
  Evidence (PMID 9552384; Homo sapiens): C-myc has emerged as one of the central regulators of mammalian cell proliferation.

CDKN2A (Cyclin-dependent kinase inhibitor 2A) down-regulates Proliferation (phenotype) (indirect).
  Evidence (PMID 7972006; Homo sapiens, carcinoma cell): Transfection of the p16INK4 cDNA expression vector into carcinoma cells inhibits their colony-forming efficiency and the p16INK4 expressing cells are selected against with continued passage in vitro. These results are consistent with the hypothesis that p16INK4 is a tumor-suppressor protein and that genetic and epigenetic abnormalities in genes controlling the G1 checkpoint can lead to both escape from senescence and cancer formation.

TP53 (Cellular tumor antigen p53) [nuclear factor] increases the expression of MDM2 by transcriptional regulation (indirect).
  Evidence (PMID 7958853; Mus musculus): The p53 tumor suppressor protein trans-activates mdm2 itself, which is therefore considered a component of a p53 negative feedback loop.

TP53 [nuclear factor] down-regulates Proliferation (phenotype) (indirect).
  Evidence (PMID 7667317; Homo sapiens, fibroblast): P53 controls both the G2/M and the G1 cell cycle checkpoints and mediates reversible growth arrest in human fibroblasts

TP53 [nuclear factor] up-regulates Apoptosis (phenotype) (indirect).
  Evidence (PMID 24212651; Homo sapiens): P53 is a nuclear transcription factor with a pro-apoptotic function

Genes: CDKN2A, FBXW7, MDM2, MYC, NPM1, TP53

Pathway: NPM1 in AML
SIGNOR pathway: SIGNOR-AML-NP1

Nucleophosmin (NPM1) is the most frequently mutated gene in Acute Myeloid Leukemia (AML). The protein shows a wide tissue distribution, shuttls between nucleus and cytoplasm, but is mainly localized at nucleoli. NPM1 contains a N-terminal nuclear export signal (NES), a bipartite nuclear localization signal (NLS) and a C-terminal nucleolar localization signal (NoLS). NPM1 mutations in AML are always heterozygous and mutually exclusive with AML carrying recurrent genetic abnormalities. In all instances, the nucleolar localization signal is compromised and a new NES appears. In AML with mutated NPM1, the variant nucleophosmin protein is stably delocalized in the cytoplasm and therefore referred to as NPM1c+ (for cytoplasmic positive). The NPM1c+ protein can bind the wild-type counterpart (through the N-terminal portion) and dominantly delocalize the majority of NPM1 in the cytoplasm. NPM1c+ delocalize in the cytoplasm also its physical interactors, the tumor suppressors p14Arf and Fwb7gamma, causing their degradation, which cause decreased levels of p53 and increased c-Myc half life. Moreover NPM1c+ leads to polyubiquitination and degradation of the tumor suppressor PTEN. PMID: 23436734, 18625840